# RNF128
Type: protein
Organism: Homo sapiens
Identifier: Q8TEB7
Protein name: E3 ubiquitin-protein ligase RNF128

Curated causal relations that act on it:
1. Ub:E2 (complex: E2 conjugating enzyme, Ubiquitin) up-regulates the activity of RNF128 by ubiquitination.
  Evidence (PMID 34199813; Homo sapiens): The ubiquitination process is mediated sequentially by three classes of enzymes consisting of a Ub-activating enzyme E1, a Ub-conjugating enzyme E2, and a Ub ligase E3. Ub is first activated by E1 in an adenosine 5′-triphosphate (ATP)-dependent manner t